GABRA6: pathway-derived functional interactions
Reactome functional interaction network. Organism: Homo sapiens.

GABRA6 is functionally linked, without direction, to [same complex, shared input] NPTN.
GABRA6 is functionally linked, without direction, to [same complex] GABRB1, GABRB2, GABRB3, GABRG2, GABRG3, GABRQ.